PCYT1A (phosphate cytidylyltransferase 1, choline, alpha)
Signalling relations curated in SPIKE. Organism: Homo sapiens.

- Interacts with: MAP3K1 [PMID 14743216]; TNFRSF1B [PMID 14743216]; MAP3K3 [PMID 14743216]; TBK1 [PMID 14743216]